Organism: Xenopus laevis
Source: UbiBrowser, known E3 ligase substrates

Substrates (1):
- dll1.L (delta-like 1 L homeolog): PMID 22199232

E3 family: Other
E3 ubiquitin ligase: mib2.S (MIB E3 ubiquitin protein ligase 2 S homeolog)
